Reaction: luteolin (MNXM1086) + [Reduced NADPH---hemoprotein reductase] (MNXM728239) + O2 (MNXM735438) = tricetin (MNXM1343) + [Oxidized NADPH---hemoprotein reductase] (MNXM729103) + H2O (WATER)
Not balanced or not checked.

The same reaction in each source database:
- KEGG: Luteolin + [Reduced NADPH---hemoprotein reductase] + Oxygen <=> Tricetin + [Oxidized NADPH---hemoprotein reductase] + H2O

Names: luteolin,[reduced NADPH---hemoprotein reductase]:oxygen oxidoreductase; flavonoid 3',5'-hydroxylase
EC numbers: 1.14.14.81 (flavonoid 3',5'-hydroxylase)
Source identifiers: KEGG R10260
MetaNetX MNXR113618
